Pathway figure: mTOR signaling network
Paper: The Cutting Edge: The Role of mTOR Signaling in Laminopathies. Francesca Chiarini, et al. Int J Mol Sci. 2019 Feb;20(4):847. PMC6412338, F3
Candidate Homo sapiens genes, from OCR of the figure and alias matching: PDK1, DEPTOR, TSC2, FOXO1, FOXO3, F3, TSC1, RHEB, SGK1, EEF2K, PTEN, ULK1

Caption: mTOR signaling network. The serine/threonine kinase mTOR is found in two multiprotein complexes: mTORC1 is composed of RAPTOR, PRAS40, mLST8, and DEPTOR, which has an inhibitory function on mTORC1. The mTORC1 is activated by growth factors, chemokines, nutrients (glucose, amino acids), and the cell energy status (i.e., a high ATP/AMP ratio). mTORC1 stimulation is activated by growth factors through the phosphoinositide 3-kinase (PI3K)-AKT signaling pathway. AKT phosphorylates tuberous sclerosis complex 2 (TSC2 or hamartin) at multiple sites. TSC2 is a GTPase-activating protein (GAP) that associates with tuberous sclerosis 1 (TSC1 or tuberin) for inactivating the small G protein Rheb (Ras homolog enriched in brain). Once AKT phosphorylates TSC2, the GAP activity of the TSC1/TSC2 complex is repressed, allowing Rheb to accumulate in a GTP-bound state. Therefore, Rheb-GTP upregulates mTORC1 protein kinase activity. AKT also phosphorylates PRAS40 (at Thr246), which dissociates from mTORC1 in response to growth factors, or glucose and nutrients, thereby releasing the inhibitory function of PRAS40 on mTORC1. mTORC1 activates S6K1 through phosphorylation, and S6K1 in turn phosphorylates or binds proteins such as eukaryotic elongation factor 2 kinase (eEF2K), which targets eEF2 and regulates the elongation step of protein translation, ribosomal protein S6 (S6RP), and eukaryotic initiation factor 4B (eIF4B), ultimately promoting translation initiation and elongation. mTORC1 also phosphorylayes and inactivates the translation inhibitor 4E-BP1, which has a role in inhibiting cap-dependent translation through the binding of the translation initiation factor eIF4E. mTORC1 is a repressor of autophagy, through phosphorylation of Unc-51 like autophagy activating kinase 1 (ULK1), and positively controls lipid synthesis and glycolytic metabolism.
